24 reactions in ModelSEED biochemistry, ordered through shared intermediates.

1. rxn03116 | 1,1,1-Trichloro-2,2-bis(4-chlorophenyl)ethane chloride-lyase | DDT <=> H+ + Cl- + DDE | EC 4.5.1.1
2. rxn03580 | R05268 | H+ + DDE <=> Cl- + DDMU
3. rxn06911 | R05398 | 2 H+ + DDMU + 2 e- <=> DDMS | EC 1.3.-.-
4. rxn03686 | 1-Chloro-2,2-bis(4'-chlorophenyl)ethane chloride-lyase | DDMS <=> H+ + Cl- + DDNU | EC 4.5.1.-
5. rxn03775 | R05478 | DDOH <=> H2O + DDNU | dG'0 -0.1 +/- 0.4 kcal/mol (eQuilibrator)
6. rxn03567 | R05395 | NADH + H+ + 2,3-Dihydroxy DDT => NAD + cis-2,3-Dihydrodiol DDT | EC 1.3.1.-
7. rxn03568 | R05396 | NADPH + H+ + 2,3-Dihydroxy DDT => NADP + cis-2,3-Dihydrodiol DDT | EC 1.3.1.-
8. rxn03570 | R05257 | O2 + 2,3-Dihydroxy DDT => H+ + 6-Oxo-2-hydroxy-7-(4'-chlorophenyl)-3,8,8,8-tetrachloroocta-2E,4E- dienoate | EC 1.13.11.-
9. rxn03647 | R05344 | 4-Chloroacetophenone => CO2 + 4-Chlorobenzaldehyde
10. rxn03566 | R05252 | H2O + 4-Chlorobenzaldehyde => 3 H+ + 4-Chlorobenzoate | EC 1.2.-.-
11. rxn03769 | R05472 | 4-Chlorobenzoate => 6-Oxo-2-hydroxy-7-(4'-chlorophenyl)-3,8,8,8-tetrachloroocta-2E,4E- dienoate
12. rxn03773 | R05476 | H+ + DDT <=> Cl- + DDD
13. rxn03685 | 1,1-Dichloro-2,2-bis(4'-chlorophenyl)ethane chloride-lyase | DDD <=> H+ + Cl- + DDMU | EC 4.5.1.-
14. rxn03776 | R05479 | DBP => DDA
15. rxn03677 | R05376 | H+ + DDA => CO2 + DDM | EC 4.1.1.-
16. rxn03770 | R05473 | DDM => 4-Chlorophenylacetate
17. rxn03777 | R05480 | 4-Chloroacetophenone => 2-(4'-Chlorophenyl)-3,3-dichloropropenoate
18. rxn03771 | R05474 | 2-(4'-Chlorophenyl)-3,3-dichloropropenoate => 4-Chlorophenylacetate
19. rxn03785 | R05492 | O2 + 2 H+ + DDT => cis-2,3-Dihydrodiol DDT | EC 1.14.99.-
20. rxn03565 | R05251 | H2O + DDOH => 5 H+ + DDA
21. rxn03569 | R05256 | O2 + 1,1-Dichloro-2-(dihydroxy-4'-chlorophenyl)-2-(4'- chlorophenyl)ethylene => H+ + 6-Oxo-2-hydroxy-7-(4'-chlorophenyl)-3,8,8-trichloroocta-2E,4E,7E- trienoate | EC 1.13.11.-
22. rxn06905 | R05363 | H2O + 6-Oxo-2-hydroxy-7-(4'-chlorophenyl)-3,8,8-trichloroocta-2E,4E,7E- trienoate => H+ + 2-(4'-Chlorophenyl)-3,3-dichloropropenoate + 2-Hydroxy-3-chloropenta-2,4-dienoate | EC 3.7.1.-; dG'0 -12.3 +/- 0.6 kcal/mol (eQuilibrator)
23. rxn03772 | R05475 | O2 + DDE => 1,1-Dichloro-2-(dihydroxy-4'-chlorophenyl)-2-(4'- chlorophenyl)ethylene
24. rxn03774 | R05477 | H2O + DDMS <=> H+ + Cl- + DDOH

These steps belong to the KEGG pathway DDT degradation.